Type: protein
Organism: Homo sapiens

Targets:
- [this protein] increases the expression of IL4 by transcriptional regulation (indirect). PMID 21799768
- [this protein] represses the expression of LORICRIN by transcriptional regulation (indirect). PMID 12200429

Regulator: JUNB
Identifier: P17275
Protein name: Transcription factor JunB